Organism: Homo sapiens
Type: enzyme
EC: 2.7.10.2
Location: Nucleus; Endomembrane system; Peripheral membrane protein
General function: Involved in protein kinase activity
Specific function: Non-receptor tyrosine kinase involved in various processes such as cell cycle progression, apoptosis, mitotic recombination, genetic instability and histone modifications. In the cytoplasm, plays a pivotal role in signal transduction via its association with cytokine receptors, which constitutes an initiating step in signaling for many members of the cytokine receptor superfamily including the receptors for growth hormone (GHR), prolactin (PRLR), leptin (LEPR), erythropoietin (EPOR), granulocyte-macrophage colony-stimulating factor (CSF2), thrombopoietin (THPO) and multiple interleukins. Following stimulation with erythropoietin (EPO) during erythropoiesis, it is autophosphorylated and activated, leading to its association with erythropoietin receptor (EPOR) and tyrosine phosphorylation of residues in the EPOR cytoplasmic domain. Also involved in promoting the localization of EPOR to the plasma membrane. Also acts downstream of some G-protein coupled receptors. Plays a role in the control of body weight. In the nucleus, plays a key role in chromatin by specifically mediating phosphorylation of 'Tyr-41' of histone H3 (H3Y41ph), a specific tag that promotes exclusion of CBX5 (HP1 alpha) from chromatin
Domains: SH2 (PF00017), Pkinase_Tyr (PF07714)

## Associated metabolites
Adenosine triphosphate; ADP

## Pathways
Bafetinib Inhibition of BCR-ABL (SMP31699); BCR-ABL Action in CML Pathogenesis (SMP31692); Bosutinib Inhibition of BCR-ABL (SMP31698); Dasatinib Inhibition of BCR-ABL (SMP31696); Imatinib Inhibition of BCR-ABL (SMP31694); Nilotinib Inhibition of BCR-ABL (SMP31697); Ponatinib Inhibition of BCR-ABL (SMP31700)

## Gene Ontology
Component: organelle; cytoskeleton; intracellular non-membrane-bounded organelle; non-membrane-bounded organelle; membrane; cell part
Function: purine nucleoside binding; non-membrane spanning protein tyrosine kinase activity; protein tyrosine kinase activity; protein kinase activity; binding; catalytic activity; transferase activity, transferring phosphorus-containing groups; nucleoside binding; adenyl nucleotide binding; adenyl ribonucleotide binding; atp binding; kinase activity; transferase activity; protein binding
Process: metabolic process; phosphate metabolic process; phosphorylation; phosphorus metabolic process; signaling process; signal transmission; protein amino acid phosphorylation; signal transmission via phosphorylation event; intracellular protein kinase cascade; cellular metabolic process

## References
PMID 15164053, PMID 17389395, PMID 17344846, PMID 9618263, PMID 9446644, PMID 9326218, PMID 10531356, PMID 10899310, PMID 12023369, PMID 15805263, PMID 16034466, PMID 16091753, PMID 16769584, PMID 16424865, PMID 19783980, PMID 16174768, PMID 15781101, PMID 16325696, PMID 15793561, PMID 15858187, PMID 16707754, PMID 16247455, PMID 16603627, PMID 17267906

Protein: Tyrosine-protein kinase JAK2 (gene JAK2, UniProt O60674, HMDBP01194, locus 9p24); also called JAK-2, Janus kinase 2